Kinetic measurements of one enzymatic reaction
Balaenoptera physalus: pancreatic ribonuclease (EC 4.6.1.18). Source: A comparative study of several pancreatic ribonucleases: cleavage of dinucleoside phosphates and nucleoside cyclic phosphates (PMID 5724562).
  - forward direction; tissue pancreas; rate law Michaelis-Menten; pH 7; Km(2',3'-Cyclic UMP) 0.0003 M, concentration(2',3'-Cyclic UMP) 0.0005 to 0.002 M, Vmax 1.9 mol/s
  - forward direction; tissue pancreas; rate law Michaelis-Menten; pH 7; Km(2',3'-Cyclic UMP) 0.00024 M, Vmax 1.9 mol/s, concentration(2',3'-Cyclic UMP) 0.0005 to 0.002 M
Bos taurus: pancreatic ribonuclease (EC 4.6.1.18), RNASE1 (P61823). Source: A comparative study of several pancreatic ribonucleases: cleavage of dinucleoside phosphates and nucleoside cyclic phosphates (PMID 5724562).
  - forward direction; tissue pancreas; rate law Michaelis-Menten; pH 7; Vmax 2.117 mol/s, Km(2',3'-Cyclic UMP) 0.00045 M, concentration(2',3'-Cyclic UMP) 0.0005 to 0.002 M
Equus caballus: pancreatic ribonuclease (EC 4.6.1.18), RNASE1 (P00674). Source: A comparative study of several pancreatic ribonucleases: cleavage of dinucleoside phosphates and nucleoside cyclic phosphates (PMID 5724562).
  - forward direction; tissue pancreas; rate law Michaelis-Menten; pH 7; concentration(2',3'-Cyclic UMP) 0.0005 to 0.002 M, Km(2',3'-Cyclic UMP) 0.00049 M, Vmax 3.167 mol/s
Sus scrofa: pancreatic ribonuclease (EC 4.6.1.18), RNASE1 (P00671). Source: A comparative study of several pancreatic ribonucleases: cleavage of dinucleoside phosphates and nucleoside cyclic phosphates (PMID 5724562).
  - forward direction; tissue pancreas; rate law Michaelis-Menten; pH 7; Vmax 1.9 mol/s, Km(2',3'-Cyclic UMP) 0.00024 M, concentration(2',3'-Cyclic UMP) 0.0005 to 0.002 M

Reaction: H2O + 2',3'-Cyclic UMP <-> Uridine 3'-phosphate (SABIO-RK)